Reaction: H2O + Arg-Pro-Pro-Gly-Phe-Ser-Pro-DPhe-Arg <-> Arg-Pro-Pro-Gly-Phe-Ser-Pro-DPhe-Arg (SABIO-RK)

Mus musculus: meprin A (EC 3.4.24.18).
  - Arg-Pro-Pro-Gly-Phe-Ser-Pro-DPhe-Arg + H2O => Arg-Pro-Pro-Gly-Phe-Ser-Pro-DPhe-Arg; rate law Michaelis-Menten; pH 8.7; concentration(unknown compound) 1.6e-08 M, Km(Arg-Pro-Pro-Gly-Phe-Ser-Pro-DPhe-Arg) 0.00041 M
Also curated for: Mus musculus EC 3.4.24.18 meprin A (PMID 1883833).